Reaction: (R)-carnitine [side 1] + ACar 20:3 [side 2] = (R)-carnitine [side 2] + ACar 20:3 [side 1]
Mass and charge balanced. Transport between compartments.
Compounds:
- (R)-carnitine (MNXM1105737; chebi:16347), C7H15NO3, charge 0, SMILES C[N+](C)(C)C[C@H](O)CC(=O)[O-]
- ACar 20:3 (MNXM744518; chebi:176732), C27H48NO4, charge 1, SMILES CCCCCCCC/C=C\C/C=C\C/C=C\CCCC(=O)OC(CC(=O)O)C[N+](C)(C)C

The same reaction in each source database:
- BiGG: L-Carnitine [cytosol] + 5Z,8Z,11Z-Eicosatrienoylcarnitine [mitochondrion] = L-Carnitine [mitochondrion] + 5Z,8Z,11Z-Eicosatrienoylcarnitine [cytosol]

Names: HMR 2695

Source identifiers: BiGG HMR_2695
MetaNetX MNXR158573
